RBL2: innate immunity interactions
Curated in InnateDB. Organism: Homo sapiens.

- Complex of 8 interactors (physical association). anti tag coimmunoprecipitation, epithelial cell, embryonic kidney cell line, PMID 21903422
- PHB physically interacts with RBL2 (physical interaction). coimmunoprecipitation, monocyte, histiocytic lymphoma cell, PMID 10523633; two hybrid, PMID 10376528; pull down, PMID 10376528
- RBL2 interacts with BECN1 (physical association; BECN1 dna). chromatin immunoprecipitation assay, epithelial cell, cervical cancer cell line, PMID 11564866
- RBL2 interacts with PA2G4 (physical association; PA2G4 dna). chromatin immunoprecipitation assay, keratinocyte, PMID 21085677
- RBL2 interacts with SNX19 (physical association; SNX19 dna). chromatin immunoprecipitation assay, epithelial cell, cervical cancer cell line, PMID 11564866
- RBL2 interacts with SUZ12 (physical association; SUZ12 dna). chromatin immunoprecipitation assay, epithelial cell, cervical cancer cell line, PMID 11564866